# HSF_TRANSCRIPTION_FACTOR_FAMILY

Organism: Arabidopsis thaliana
Source: PlantGSEA

HSF Transcription Factor Family

Genes (21):
- HSFB3 (heat shock transcription factor B3)
- HSFA7A (heat shock transcription factor A7A)
- HSFA8 (heat shock transcription factor A8)
- AT-HSFA5 (winged-helix DNA-binding transcription factor family protein)
- HSFA2 (heat shock transcription factor A2)
- HSFB2A (heat shock transcription factor B2A)
- HSF1 (heat shock factor 1)
- AT-HSFB2B (winged-helix DNA-binding transcription factor family protein)
- HSFA1E (heat shock transcription factor A1E)
- HSFA6B (heat shock transcription factor A6B)
- HSF3 (heat shock factor 3)
- HSFA6A (heat shock transcription factor A6A)
- HSFB4 (heat shock transcription factor B4)
- HSFA9 (heat shock transcription factor A9)
- HSFA3 (heat shock transcription factor A3)
- HSFA1D (heat shock transcription factor A1D)
- HSF4 (heat shock factor 4)
- RHA1
- AT-HSFA7B (winged-helix DNA-binding transcription factor family protein)
- HSF A4A (heat shock transcription factor A4A)
- HSFC1 (heat shock transcription factor C1)

Collection: other
